# Chlorpheniramine H1-Antihistamine Blood Vessel Constriction Action Pathway (SMP0175042)

Organism: Homo sapiens
Category: Metabolite Pathway / Drug Action

## Description
Chlorpheniramine is a histamine-H1 receptor antagonist indicated for the management of symptoms associated with upper respiratory allergies. H1-antihistamines interfere with the agonist action of histamine at the H1 receptor and are administered to attenuate inflammatory process in order to treat conditions such as allergic rhinitis, allergic conjunctivitis, and urticaria. H1-antihistamines act on H1 receptors in T-cells to inhibit the immune response, in blood vessels to constrict dilated blood vessels, and in smooth muscles of lungs and intestines to relax those muscles. Allergies causes blood vessel dilation which causes swelling (edema) and fluid leakage. Chlorpheniramine inhibits the H1 histamine receptor on blood vessel endothelial cells. This normally activates the Gq signalling cascade which activates phospholipase C which catalyzes the production of Inositol 1,4,5-trisphosphate (IP3) and Diacylglycerol (DAG). Because of the inhibition, IP3 doesn't activate the release of calcium from the sarcoplasmic reticulum, and DAG doesn't activate the release of calcium into the cytosol of the endothelial cell. This causes a low concentration of calcium in the cytosol, and it, therefore, cannot bind to calmodulin. Calcium bound calmodulin is required for the activation of the calmodulin-binding domain of nitric oxide synthase. The inhibition of nitric oxide synthesis prevents the activation of myosin light chain phosphatase. This causes an accumulation of myosin light chain-phosphate which causes the muscle to contract and the blood vessel to constrict, decreasing the swelling and fluid leakage from the blood vessels caused by allergens.

## Proteins
Protein kinase C alpha type (PRKCA, P17252); Histamine H1 receptor (HRH1, P35367); Nitric oxide synthase, endothelial (NOS3, P29474); Voltage-dependent P/Q-type calcium channel subunit alpha-1A (CACNA1A, O00555); Voltage-dependent L-type calcium channel subunit beta-1 (CACNB1, Q02641); Voltage-dependent calcium channel subunit alpha-2/delta-2 (CACNA2D2, Q9NY47); Inositol 1,4,5-trisphosphate receptor type 1 (ITPR1, Q14643); Myosin light chain 3 (MYL3, P08590); Calmodulin-1 (CALM1, P0DP23); Myosin light chain kinase, smooth muscle (MYLK, Q15746); Phospholipase; Calmodulin

## Genes in the diagram
GNAQ, PLCB1, PPP1CB

## Compounds and other labels in the diagram
Activation; Calcium; Chlorpheniramine; Citrulline; diacylglycerol; FAD; Flavin Mononucleotide; Histamine; Hydrogen Ion; Inhibition; Inositol 1,4,5-trisphosphate; L-Arginine; Magnesium; Manganese; NADP; NADPH; Nitric oxide; Oxygen; Phosphatidylinositol 4,5-bisphosphate; Protein; Tetrahydrobiopterin; Water

## References
PMID 22035879, PMID 7913608, PMID 2174351, PMID 26499181, PMID 2890562, PMID 6701456, PMID 6387510, PMID 4074605, PMID 6449094, PMID 29126136, PMID 6385987, PMID 7925473, PMID 12508121, PMID 3417683, PMID 3357795, PMID 2789520